Regulon: PyrR regulon
Organism: Bacillus pumilus SAFR-032
Source: RegPrecise 3
Regulator type: RNA regulatory element
Size: 10 genes in 3 operons
Method: comparative genomics reconstruction; positions are relative to the first gene's start codon
Biological process: Pyrimidine metabolism
Effector: PyrR
Regulator family: RF00515
Regulog: PyrR - Bacillales

Regulated operons:
- pyrB-pyrC-carA-carB-pyrK-pyrD-pyrF-pyrE. Element: AAACCTTTTAAAAGA... at -154 (score 63.9). Genes: pyrB (BPUM_1448): Aspartate carbamoyltransferase (EC 2.1.3.2); pyrC (BPUM_1449): Dihydroorotase (EC 3.5.2.3); carA (BPUM_1450): Carbamoyl-phosphate synthase small chain (EC 6.3.5.5); carB (BPUM_1451): Carbamoyl-phosphate synthase large chain (EC 6.3.5.5); pyrK (BPUM_1452): Dihydroorotate dehydrogenase electron transfer subunit (EC 1.3.3.1); pyrD (BPUM_1453): Dihydroorotate dehydrogenase, catalytic subunit (EC 1.3.3.1); pyrF (BPUM_1454): Orotidine 5'-phosphate decarboxylase (EC 4.1.1.23); pyrE (BPUM_1455): Orotate phosphoribosyltransferase (EC 2.4.2.10).
- pyrP. Element: ACCTTTTTAAATGCA... at -155 (score 57.6). Genes: pyrP (BPUM_1447): Uracil permease.
- pyrR. Element: GATTCTTTAAAACAG... at -130 (score 65.3). Genes: pyrR (BPUM_1446): Uracil phosphoribosyltransferase (EC 2.4.2.9) / Pyrimidine operon regulatory protein PyrR.
